Regulon: TyrR regulon
Species: Erwinia amylovora ATCC 49946
Database: RegPrecise 3
Biological process: Aromatic amino acid metabolism
Effector: Tyrosine; Phenylalanine
Regulator family: TyrR
Regulator locus tag: EAM_1834
Regulog: TyrR - Enterobacteriales
Regulator type: Transcription factor
Regulation mode: activator (repressor)
Size: 6 genes in 4 operons
Method: comparative genomics reconstruction; positions are relative to the first gene's start codon

Regulated operons:
- tyrR. Site: CTGTCAACTTTTCATGACAG at -96 (score 3.9). Genes: tyrR (EAM_1834): Transcriptional regulator of aromatic amino acid biosynthesis.
- aroL-aroM. Site: CTGTAAATAAAACGTTACTG at -126 (score 4.5). Genes: aroL (EAM_0932): Shikimate kinase III (EC 2.7.1.71); aroM (EAM_0937): AroM family protein.
- aroF-tyrA. Sites: CTGTAATCTTTTATTTACGC at -202 (score 5.3); CTGGTAATTAATGTGTACAC at -106 (score 4.1); ATGTACTCATTATGGTACAG at -73 (score 4). Genes: aroF (EAM_2621): 2-keto-3-deoxy-D-arabino-heptulosonate-7-phosphate synthase (EC 2.5.1.54); tyrA (EAM_2620): Chorismate mutase I (EC 5.4.99.5) / Cyclohexadienyl dehydrogenase (EC 1.3.1.12)(EC 1.3.1.43).
- aroP. Site: GCGTAAAGTTTCCAATACAC at -187 (score 4.4). Genes: aroP (EAM_0745): Aromatic amino acid transport protein AroP.
